Kcna1-Kcna2-Kcnab2 complex
Organism: Rattus norvegicus
Source: CORUM 5.0

Subunits:
- Kcna1
- Kcna2
- Kcnab2